Itgb2: innate immunity interactions
Curated in InnateDB. Organism: Mus musculus.

- Ly6g interacts with Itgb2 (physical association). anti bait coimmunoprecipitation, mature neutrophil, bone marrow, PMID 22661700